Pathway figure: Glutamate receptors as therapeutic targets for Parkinson’s disease
Paper: Glutamate receptors as therapeutic targets for Parkinson’s disease. Kari A. Johnson, et al. CNS Neurol Disord Drug Targets. ;8(6):475-491. PMC3005251, Figure 2
Candidate Homo sapiens genes, from OCR of the figure and alias matching: GRM2, EEF1A2, GRM1, GRM5, GRM8, GYPE, GRM4, FGFR3, GRM6, GRM7, GRM3

Caption: The major nuclei of the basal ganglia are shown and the localization of various mGluR subtypes that are relevant to PD therapeutics is highlighted. Excitatory projections are represented as white arrows and inhibitory projections are represented as black arrows. Overall, the effect of group I mGluR activation (green and purple circles) is to counteract the effects of dopamine, particularly by increasing activity through the indirect pathway. Group II mGluRs (yellow circles) reduce glutamate release at several key synapses including the corticostriatal, STN-SNc, and STN-SNr synapses. Group III mGluRs (orange circles), including mGluRs 4, 7 and 8, are expressed at striatopallidal (predominantly mGluR4; activation of this receptor inhibits GABAergic transmission in the GPe) and the STN-SNr synapses. (GPe, external segment of globus pallidus; STN, subthalamic nucleus; GPi, internal segment of globus pallidus; SNr, substantia nigra pars reticulata; SNc, substantia nigra pars compacta. Adapted from Conn et al., 2005 and Wichmann & DeLong, 1996.)
